Lysine Metabolism in Escherichia coli B str. REL606
Subsystem of iECB_1328, a genome-scale metabolic model of Escherichia coli B str. REL606. It holds 3 reactions and 3 genes.

- H2O + Nicotinamide adenine dinucleotide + 5-Oxopentanoate <-> Glutarate + 2 H+ + Nicotinamide adenine dinucleotide - reduced in the cytosol. Glutarate-semialdehyde:NAD+ oxidoreductase (EC 1.2.1.20), encoded by gabD.
- ATP + Coenzyme A + Glutarate -> ADP + Glutaryl-CoA mitochondria + Phosphate in the cytosol. Glutaryl-CoA synthetase (EC 6.2.1.6), encoded by sucD.
- 2 H2O + Nicotinamide adenine dinucleotide + Piperideine -> 5-Aminopentanoate + H+ + Nicotinamide adenine dinucleotide - reduced in the cytosol. Piperideine dehydrogenase (EC 1.5.1), encoded by garR.

Genes: gabD, garR, sucD